# CSF3R (colony stimulating factor 3 receptor)

Organism: Homo sapiens
Source: PhosphoSitePlus regulatory sites

Modified sites with a known effect (8):
- K655 ubiquitylation: LCCSPNRkNPLWPSV | function: protein degradation; receptor internalization, induced; intracellular localization; phosphorylation | process: cell growth, inhibited; cell growth, induced; cell differentiation, induced; signaling pathway regulation | note: regulates production of neutrophilic granulocytes, regulates STAT5 activation; inhibits STAT5 activation | PMID 17363902; 19453968
- K695 ubiquitylation: LGTPPITkLTVLEED | function: receptor internalization, induced; protein degradation; intracellular localization; phosphorylation | process: cell growth, inhibited; signaling pathway regulation | note: regulates production of neutrophilic granulocytes, regulates STAT5 activation | PMID 19453968
- K704 ubiquitylation: TVLEEDEkKPVPWES | function: receptor internalization, induced; protein degradation; intracellular localization; phosphorylation | process: carcinogenesis, inhibited; cell growth, inhibited; signaling pathway regulation | note: regulates production of neutrophilic granulocytes, regulates STAT5 activation; inhibited STAT5 activation | PMID 19453968; 28439110
- K705 ubiquitylation: VLEEDEKkPVPWESH | function: receptor internalization, induced; protein degradation; intracellular localization; phosphorylation | process: cell growth, inhibited; signaling pathway regulation | note: regulates production of neutrophilic granulocytes, regulates STAT5 activation | PMID 19453968
- Y727 phosphorylation: LPTLVQTyVLQGDPR | function: molecular association, regulation | protein binding: STAT3 (induced) | PMID 16493051
- Y752 phosphorylation: GTSDQVLyGQLLGSP | function: molecular association, regulation; phosphorylation | process: cell differentiation, induced | protein binding: SOCS3 (induced); CISH (induced) | note: neutrophil development, Y752F mutant promoted monocyte development; decreases ERK phosphorylation | PMID 12133942; 15470047; 17137800; 26296889
- Y767 phosphorylation: TSPGPGHyLRCDSTQ | function: molecular association, regulation; activity, inhibited | protein binding: SHIP (induced); SHC1 (induced); STAT3 (induced); CISH (induced) | PMID 15470047; 16493051
- Y787 phosphorylation: LTPSPKSyENLWFQA | function: activity, induced; molecular association, regulation; activity, inhibited; phosphorylation | process: cell growth, altered | protein binding: SHIP (induced); SHC1 (induced) | note: SHIP and Shc phosphorylation | PMID 15470047; 8547634

Protein type: Membrane protein, integral; Receptor, cytokine
UniProt: Q99062
